One subsystem of iZ_1308, a genome-scale metabolic model of Escherichia coli O157:H7 str. EDL933: 11 reactions and 38 genes.

- Acetate + ATP ⇌ Acetyl phosphate + ADP in the cytosol. Acetate kinase (EC 2.7.2.15, 2.7.2.1), encoded by tdcD or ackA or purT.
- Acetyl-CoA + Phosphate ⇌ Acetyl phosphate + CoA in the cytosol. Phosphotransacetylase (EC 2.3.1.8), encoded by pta or eutI.
- Acetate + ATP + CoA → Acetyl-CoA + AMP + Diphosphate in the cytosol. Acetyl-CoA synthetase (EC 6.2.1.1), encoded by acs.
- Acetaldehyde + CoA + NAD+ ⇌ Acetyl-CoA + H+ + NADH in the cytosol. Acetaldehyde dehydrogenase (acetylating) (EC 1.2.1.10), encoded by mhpF or adhE.
- CoA + 2 Flavodoxin semi oxidized + Pyruvate ⇌ Acetyl-CoA + CO2 + 2 Flavodoxin reduced + H+ in the cytosol. Pyruvate synthase, encoded by (fldA and ydbK) or (fldB and ydbK).
- Ethanol + NAD+ ⇌ Acetaldehyde + H+ + NADH in the cytosol. Alcohol dehydrogenase (ethanol) (EC 1.1.1.71, 1.1.1.1), encoded by adhP or adhE or adhC.
- D-Lactate + NAD+ ⇌ H+ + NADH + Pyruvate in the cytosol. D-lactate dehydrogenase (EC 1.1.1.28), encoded by dld or ldhA.
- CoA + Pyruvate → Acetyl-CoA + Formate in the cytosol. Pyruvate formate lyase (EC 2.3.1.54), encoded by (pflA and pflB) or (pflA and tdcE) or (pflD and pflC) or ((pflA and pflB) and yfiD).
- Formate + H+ → CO2 + Hydrogen in the cytosol. Formate-hydrogen lyase, encoded by (fdhF and (hyfA and hyfB and hyfC and hyfD and hyfE and hyfF and hyfG and hyfH and hyfI and Z3750)) or (fdhF and (hycG and hycF and hyfG and hycD and hycC and hycB)). Closed in the default model.
- CoA + Flavodoxin (oxidized) - obsolete + H+ + Pyruvate → Acetyl-CoA + CO2 + Flavodoxin (reduced) - obsolete in the cytosol. Pyruvate flavodoxin oxidoreductase (EC 1.2.7.-, 1.2.7.1), encoded by (fldA and ydbK) or (fldB and ydbK).
- H+ + Oxaloacetate → CO2 + Pyruvate in the cytosol. Oxaloacetate decarboxylase (EC 4.1.1.3, 1.1.1.38, 1.1.1.40), encoded by eda.

Subsystem: Pyruvate Metabolism